Cytochrome c-type heme lyase (gene HCCS, UniProt A5PJG7, BMDBP00068)

Organism: Bos taurus
Type: enzyme
EC: 4.4.1.17
General function: Involved in holocytochrome-c synthase activity
Specific function: Links covalently the heme group to the apoprotein of cytochrome c.

Associated metabolites:
Iron; Heme